MNXR100733: Homoserine deaminase

Reaction: 2-oxobutanoate + NH4(+) = L-homoserine
Mass and charge balanced.
Compounds:
- 2-oxobutanoate (MNXM159; chebi:16763), C4H5O3, charge -1, SMILES CCC(=O)C(=O)[O-]
- NH4(+) (MNXM729302; chebi:28938), H4N, charge 1, SMILES [H][N+]([H])([H])[H]
- L-homoserine (MNXM353; chebi:57476), C4H9NO3, charge 0, SMILES [NH3+][C@@H](CCO)C(=O)[O-]
EC numbers: 4.4.1.1 (cystathionine gamma-lyase)

The same reaction in each source database:
- BiGG HSDA (Homoserine deaminase): 2-Oxobutanoate + Ammonium = L-Homoserine
- MetaCyc HOMOSERDEAM-RXN: L-homoserine => 2-oxobutanoate + ammonium
- Rhea 24923: L-homoserine = 2-oxobutanoate + NH4(+)
- ModelSEED rxn19903 (HOMOSERDEAM-RXN.c): L-Homoserine = NH3 + 2-Oxobutyrate
- ModelSEED rxn44332: L-Homoserine = 2-Oxobutyrate + NH4+
